thiacloprid
Danio rerio, Comparative Toxicogenomics Database, MeSH C417209

Effects on cell and tissue processes:
- thiacloprid results in increased positive regulation of sequestering of triglyceride, in Liver (PMID 39151607)
